Sulfation of 25HC as an epigenetic regulatory pathway
25-Hydroxycholesterol 3-sulfate is an endogenous ligand of DNA methyltransferases in hepatocytes. Yaping Wang, et al. J Lipid Res. 2021;62:100063. PMC8058565, F5

Sulfation of 25HC as an epigenetic regulatory pathway. 25HC is an endogenous agonist of DNMT-1 that methylates CpG in promoter regions and subsequently silences gene expression, resulting in cell death and lipogenesis. 25HC can be sulfated to 25HC3S, which acts as an endogenous ligand and inhibits activities of DNMTs. 25HC3S demethylates 5mCpG in promoter regions and successively increases gene expression. The eminent pathways regulated by the sulfation of oxysterol are involved in energy and lipid metabolisms, MAPK-ERK, and calcium-AMPK. 25HC3S significantly increases DUSPs and CREB expressions, which activate MAPK-ERK pathway, including CREB, BAD, and ERK, and subsequently regulate cell survival and death. 25HC3S decreases lipid biosynthesis and reduces lipid accumulation by demethylating 5mCpG in promoter regions, increasing expression of key genes involved in calcium channels and AMPK, and activating corresponding signaling pathways, which result in increased oxidation of FFA, and decreased biosynthesis of cholesterol and FFA. The global regulation by sulfation of oxysterol suggests the physiological and pathophysiological significance of this regulatory mechanism.

Text mining of the figure suggests these Homo sapiens genes: CREB1, BAD, SIRT1, CAV1, CAT, CAV2, CAV3, HMGCR
